Putrescine degradation in Escherichia coli (strain K12)

Class: Amine and polyamine degradation

Member: Putrescine importer PuuP, gene puuP (b1296), UniProt P76037
  putrescine(out) + H(+)(out) => putrescine(in) + H(+)(in) [RHEA:28891] PMID:23719730
  Regulation: Putrescine uptake is inhibited by carbonyl cyanide m-chlorophenylhydrazone (CCCP), which dissipates the proton motive force.
  Location: Cell inner membrane; Multi-pass membrane protein
Regulator: HTH-type transcriptional regulator PuuR, gene puuR (b1299), UniProt P0A9U6
  Function: Represses puuA, puuD and puuP.

Sub-pathway: 4-aminobutanal from putrescine (transaminase route)
Step 1 of 1: Putrescine aminotransferase, gene patA (b3073), UniProt P42588, EC 2.6.1.82, 2.6.1.29
  an alkane-alpha,omega-diamine + 2-oxoglutarate => an omega-aminoaldehyde + L-glutamate [RHEA:18217] PMID:12617754, PMID:30498244, PMID:3510672, PMID:28522202
  putrescine + 2-oxoglutarate => 1-pyrroline + L-glutamate + H2O [RHEA:12268] PMID:12617754, PMID:3510672
  cadaverine + 2-oxoglutarate => 5-aminopentanal + L-glutamate [RHEA:61624] PMID:12617754, PMID:30498244, PMID:28522202
  Cofactors: pyridoxal 5'-phosphate
  Evidence for the pathway: experimental (PMID:22636776, PMID:3510672)

Sub-pathway: 4-aminobutanoate from 4-aminobutanal
Step 1 of 1: Gamma-aminobutyraldehyde dehydrogenase, gene patD (b1444), UniProt P77674, EC 1.2.1.19, 1.2.1.-
  4-aminobutanal + NAD(+) + H2O => 4-aminobutanoate + NADH + 2 H(+) [RHEA:19105] PMID:16023116, PMID:3510672
  5-aminopentanal + NAD(+) + H2O => 5-aminopentanoate + NADH + 2 H(+) [RHEA:61632] PMID:30498244, PMID:28522202
  Function: Catalyzes the oxidation 4-aminobutanal (gamma-aminobutyraldehyde) to 4-aminobutanoate (gamma-aminobutyrate or GABA) (PubMed:16023116, PubMed:3510672). This is the second step in one of two pathways for putrescine degradation, where putrescine is converted into 4-aminobutanoate via 4-aminobutanal, which allows E.coli to grow on putrescine as the sole nitrogen source (PubMed:22636776, PubMed:3510672). Also functions as a 5-aminopentanal dehydrogenase in a a L-lysine degradation pathway to succinate that proceeds via cadaverine, glutarate and L-2-hydroxyglutarate (PubMed:30498244). Can also oxidize n-alkyl medium-chain aldehydes, but with a lower catalytic efficiency (PubMed:15381418, PubMed:16023116).
  Evidence for the pathway: experimental (PMID:22636776, PMID:3510672)
Step 1 of 1: Gamma-glutamyl-gamma-aminobutyraldehyde dehydrogenase, gene puuC (b1300), UniProt P23883, EC 1.2.1.99, 1.2.1.19, 1.2.1.24
  4-(gamma-L-glutamylamino)butanal + NAD(+) + H2O => 4-(gamma-L-glutamylamino)butanoate + NADH + 2 H(+) [RHEA:42340] PMID:15590624, PMID:22636776
  4-(gamma-L-glutamylamino)butanal + NADP(+) + H2O => 4-(gamma-L-glutamylamino)butanoate + NADPH + 2 H(+) [RHEA:28410] PMID:15590624
  4-aminobutanal + NAD(+) + H2O => 4-aminobutanoate + NADH + 2 H(+) [RHEA:19105] PMID:22636776
  succinate semialdehyde + NAD(+) + H2O => succinate + NADH + 2 H(+) [RHEA:13217] PMID:22636776
  3-hydroxypropanal + NAD(+) + H2O = 3-hydroxypropanoate + NADH + 2 H(+) [RHEA:59432] PMID:18668238
  3-hydroxypropanal + NADP(+) + H2O = 3-hydroxypropanoate + NADPH + 2 H(+) [RHEA:59428] PMID:18668238
  3-methylbutanal + NAD(+) + H2O = 3-methylbutanoate + NADH + 2 H(+) [RHEA:76655] PMID:18668238
  3-methylbutanal + NADP(+) + H2O = 3-methylbutanoate + NADPH + 2 H(+) [RHEA:76651] PMID:18668238
  propanal + NAD(+) + H2O = propanoate + NADH + 2 H(+) [RHEA:67256] PMID:18668238
  propanal + NADP(+) + H2O = propanoate + NADPH + 2 H(+) [RHEA:27918] PMID:18668238
  butanal + NAD(+) + H2O = butanoate + NADH + 2 H(+) [RHEA:69088] PMID:18668238
  butanal + NADP(+) + H2O = butanoate + NADPH + 2 H(+) [RHEA:76659] PMID:18668238
  pentanal + NAD(+) + H2O = pentanoate + NADH + 2 H(+) [RHEA:69092] PMID:18668238
  pentanal + NADP(+) + H2O = pentanoate + NADPH + 2 H(+) [RHEA:76663] PMID:18668238
  benzaldehyde + NAD(+) + H2O = benzoate + NADH + 2 H(+) [RHEA:11840] PMID:18668238
  benzaldehyde + NADP(+) + H2O = benzoate + NADPH + 2 H(+) [RHEA:21660] PMID:18668238
  furfural + NAD(+) + H2O = 2-furoate + NADH + 2 H(+) [RHEA:76667] PMID:18668238
  furfural + NADP(+) + H2O = 2-furoate + NADPH + 2 H(+) [RHEA:76671] PMID:18668238
  acetaldehyde + NAD(+) + H2O = acetate + NADH + 2 H(+) [RHEA:25294] PMID:18668238, PMID:1840553
  acetaldehyde + NADP(+) + H2O = acetate + NADPH + 2 H(+) [RHEA:25298] PMID:18668238, PMID:1840553
  Regulation: Activity is enhanced in the presence of disulfide reductants such as dithiothreitol (DTT) or 2-mercaptoethanol (PubMed:18668238). Activity is completely inhibited in the presence of heavy metals (mercury, silver) or sodium hydrogensulfite, and strongly inhibited in the presence of lithium, copper and zinc ions (PubMed:18668238). Slightly inhibited by potassium, sodium and ammonium ions (PubMed:18668238).
  Evidence for the pathway: experimental (PMID:22636776)

Sub-pathway: 4-aminobutanoate from putrescine
Step 1 of 4: Gamma-glutamylputrescine synthetase PuuA, gene puuA (b1297), UniProt P78061, EC 6.3.1.11
  putrescine + L-glutamate + ATP => gamma-L-glutamylputrescine + ADP + phosphate + H(+) [RHEA:13633] PMID:18495664
  Cofactors: Mg(2+), Mn(2+)
  Function: Involved in the breakdown of putrescine. Catalyzes the ATP-dependent gamma-glutamylation of putrescine, producing gamma-L-glutamylputrescine. Absolutely essential to utilize putrescine as both nitrogen and carbon sources and to decrease the toxicity of putrescine, which can lead to inhibition of cell growth and protein synthesis. In vitro is also able to use several diamines, and spermidine and spermine, instead of putrescine, but with a much lower activity, and cannot catalyze the gamma-glutamylation of ornithine or GABA (PubMed:18495664).
  Evidence for the pathway: experimental (PMID:18495664)
Step 2 of 4: Gamma-glutamylputrescine oxidoreductase, gene puuB (b1301), UniProt P37906, EC 1.4.3.-
  gamma-L-glutamylputrescine + O2 + H2O = 4-(gamma-L-glutamylamino)butanal + H2O2 + NH4(+) [RHEA:28414]
Step 3 of 4: Gamma-glutamyl-gamma-aminobutyraldehyde dehydrogenase, gene puuC (b1300), UniProt P23883, EC 1.2.1.99, 1.2.1.19, 1.2.1.24
  4-(gamma-L-glutamylamino)butanal + NAD(+) + H2O => 4-(gamma-L-glutamylamino)butanoate + NADH + 2 H(+) [RHEA:42340] PMID:15590624, PMID:22636776
  4-(gamma-L-glutamylamino)butanal + NADP(+) + H2O => 4-(gamma-L-glutamylamino)butanoate + NADPH + 2 H(+) [RHEA:28410] PMID:15590624
  4-aminobutanal + NAD(+) + H2O => 4-aminobutanoate + NADH + 2 H(+) [RHEA:19105] PMID:22636776
  succinate semialdehyde + NAD(+) + H2O => succinate + NADH + 2 H(+) [RHEA:13217] PMID:22636776
  3-hydroxypropanal + NAD(+) + H2O = 3-hydroxypropanoate + NADH + 2 H(+) [RHEA:59432] PMID:18668238
  3-hydroxypropanal + NADP(+) + H2O = 3-hydroxypropanoate + NADPH + 2 H(+) [RHEA:59428] PMID:18668238
  3-methylbutanal + NAD(+) + H2O = 3-methylbutanoate + NADH + 2 H(+) [RHEA:76655] PMID:18668238
  3-methylbutanal + NADP(+) + H2O = 3-methylbutanoate + NADPH + 2 H(+) [RHEA:76651] PMID:18668238
  propanal + NAD(+) + H2O = propanoate + NADH + 2 H(+) [RHEA:67256] PMID:18668238
  propanal + NADP(+) + H2O = propanoate + NADPH + 2 H(+) [RHEA:27918] PMID:18668238
  butanal + NAD(+) + H2O = butanoate + NADH + 2 H(+) [RHEA:69088] PMID:18668238
  butanal + NADP(+) + H2O = butanoate + NADPH + 2 H(+) [RHEA:76659] PMID:18668238
  pentanal + NAD(+) + H2O = pentanoate + NADH + 2 H(+) [RHEA:69092] PMID:18668238
  pentanal + NADP(+) + H2O = pentanoate + NADPH + 2 H(+) [RHEA:76663] PMID:18668238
  benzaldehyde + NAD(+) + H2O = benzoate + NADH + 2 H(+) [RHEA:11840] PMID:18668238
  benzaldehyde + NADP(+) + H2O = benzoate + NADPH + 2 H(+) [RHEA:21660] PMID:18668238
  furfural + NAD(+) + H2O = 2-furoate + NADH + 2 H(+) [RHEA:76667] PMID:18668238
  furfural + NADP(+) + H2O = 2-furoate + NADPH + 2 H(+) [RHEA:76671] PMID:18668238
  acetaldehyde + NAD(+) + H2O = acetate + NADH + 2 H(+) [RHEA:25294] PMID:18668238, PMID:1840553
  acetaldehyde + NADP(+) + H2O = acetate + NADPH + 2 H(+) [RHEA:25298] PMID:18668238, PMID:1840553
  Regulation: Activity is enhanced in the presence of disulfide reductants such as dithiothreitol (DTT) or 2-mercaptoethanol (PubMed:18668238). Activity is completely inhibited in the presence of heavy metals (mercury, silver) or sodium hydrogensulfite, and strongly inhibited in the presence of lithium, copper and zinc ions (PubMed:18668238). Slightly inhibited by potassium, sodium and ammonium ions (PubMed:18668238).
  Evidence for the pathway: experimental (PMID:22636776, PMID:15590624)
Step 4 of 4: Gamma-glutamyl-gamma-aminobutyrate hydrolase PuuD, gene puuD (b1298), UniProt P76038, EC 3.5.1.94
  4-(gamma-L-glutamylamino)butanoate + H2O = 4-aminobutanoate + L-glutamate [RHEA:19737] PMID:15590624

Sub-pathway: succinate semialdehyde from 4-aminobutanoate
Member: 4-aminobutyrate aminotransferase PuuE, gene puuE (b1302), UniProt P50457, EC 2.6.1.19
  4-aminobutanoate + 2-oxoglutarate => succinate semialdehyde + L-glutamate [RHEA:23352] PMID:20639325, PMID:15590624
  Cofactors: pyridoxal 5'-phosphate
  Regulation: Completely inhibited by succinate and low-aeration conditions.
  Evidence for the pathway: experimental (PMID:15590624)
